Reaction: NADH (MNXM10) + (S)-(-)-citronellal (MNXM6560) = (R)-alpha-terpineol (MNXM734482) + NAD(+) (MNXM8)
Not balanced or not checked.
Compounds:
- NADH (MNXM10; chebi:57945), C21H27N7O14P2, charge -2, SMILES NC(=O)C1=CN([C@@H]2O[C@H](COP(=O)([O-])OP(=O)([O-])OC[C@H]3O[C@@H](N4C=NC5=C4N=CN=C5N)[C@H](O)[C@@H]3O)[C@@H](O)[C@H]2O)C=CC1
- (S)-(-)-citronellal (MNXM6560; chebi:368), C10H18O, charge 0, SMILES CC(C)=CCC[C@H](C)CC=O
- (R)-alpha-terpineol (MNXM734482; chebi:300), C10H18O, charge 0, SMILES CC1=CC[C@H](C(C)(C)O)CC1
- NAD(+) (MNXM8; chebi:57540), C21H26N7O14P2, charge -1, SMILES NC(=O)C1=CC=C[N+]([C@@H]2O[C@H](COP(=O)([O-])OP(=O)([O-])OC[C@H]3O[C@@H](N4C=NC5=C4N=CN=C5N)[C@H](O)[C@@H]3O)[C@@H](O)[C@H]2O)=C1

The same reaction in each source database:
- ModelSEED: NAD + H+ + (R)-(+)-alpha-Terpineol = NADH + (S)-(-)-Citronellal

Names: alcohol dehydrogenase [NAD(P)+]; ALCOHOL-DEHYDROGENASE-NADP+-RXN.c.metaexp.CPD-14023_CPD-7986_NAD_NADH; alcohol dehydrogenase [NAD(P)]; alcohol:NAD(P)+ oxidoreductase; aldehyde reductase (NADPH/NADH); retinal reductase; alcohol dehydrogenase [NAD(P)(+)]
EC numbers: 1.1.1.71 (alcohol dehydrogenase [NAD(P)(+)])
Source identifiers: ModelSEED rxn35999
MetaNetX MNXR181334
